Ortholog: syntaphilin
KEGG ortholog K28598
Symbol: SNPH

Genes in model organisms
Homo sapiens (human): SNPH
Rattus norvegicus (rat): Snph
